MNXR178385: RXN0-1683.ce.maizeexp.NYSTOSE_NYSTOSE

Reaction: Nystose [side 1] = Nystose [side 2]
Mass and charge balanced. Transport between compartments.

The same reaction in each source database:
- ModelSEED rxn28593 (RXN0-1683.ce.maizeexp.NYSTOSE_NYSTOSE): Inulin [outside] = Inulin [inside]
